Tnfaip8l2 (MGI:MGI:1917019)
Organism: Mus musculus
Type: Gene Ontology causal activity model

Annotated activities:
- Tnfaip8l2 acts causally upstream of or within negative regulation of inflammatory response [mutant phenotype: PMID 21466895]
- Tnfaip8l2 acts causally upstream of or within negative regulation of T cell activation [mutant phenotype: PMID 21963221]
Other statements:
- Tnfaip8l2 (located in cytoplasm (part of regulatory T cell)) [direct assay: PMID 21963221]
- Tnfaip8l2 (located in cytoplasm (part of spleen germinal center; part of T cell)) [direct assay: PMID 20663561]